L-serine biosynthesis in Sodalis glossinidius (strain morsitans)

Class: Amino-acid biosynthesis

Sub-pathway: L-serine from 3-phospho-D-glycerate
Step 2 of 3: Phosphoserine aminotransferase, gene serC (SG0990), UniProt Q2NUB0, EC 2.6.1.52
  O-phospho-L-serine + 2-oxoglutarate = 3-phosphooxypyruvate + L-glutamate [RHEA:14329]
  4-(phosphooxy)-L-threonine + 2-oxoglutarate = (R)-3-hydroxy-2-oxo-4-phosphooxybutanoate + L-glutamate [RHEA:16573]
  Cofactors: pyridoxal 5'-phosphate
  Location: Cytoplasm
  Evidence for the pathway: by sequence model
